Signaling and transcriptional pathways of Th1 differentiation and the potential role of c-Rel
c-Rel delivers a one-two punch in Th1 cell differentiation. Sung-Yun Pai, et al. J Clin Invest. 2002 Sep 15;110(6):741-742. PMC151138, F1

Signaling and transcriptional pathways of Th1 differentiation and the potential role of c-Rel. Induction of T-bet and IFN-γ by T cell receptor engagement is followed by activation of the STAT4 and STAT1 pathways, which lead to still greater expression of IFN-γ. Points at which c-Rel could participate in this pathway are indicated.

Candidate Homo sapiens genes, from OCR of the figure and alias matching: APC, IL12RB2, STAT4, STAT1
